Decreased, PPAR-gamma activation leads to Alteration, lipid metabolism
Key event relationship 3093, AOP-Wiki
Upstream event: Decreased, PPAR-gamma activation
Downstream event: Alteration, lipid metabolism

Taxa (evidence): human (high), mouse (high)
Life stages: All life stages (high)
Sex: Unspecific (high)

Part of:
- Reactive Oxygen (ROS) formation leads to cancer via Peroxisome proliferation-activated receptor (PPAR) pathway (AOP 513)

Description:
Expression of Peroxisome proliferator-activated receptors (PPAR) family genes are closely related to different aspects of lipid metabolism, and resulting organism fat content. PPAR-alpha, PPAR-gamma, and PPAR-delta families of genes are most often discussed when considering lipid metabolism. PPAR-alpha family genes are linked to regulation of lipid metabolism, lipoprotein synthesis, and metabolism processes, while PPAR-gamma family genes are linked to the proliferation of adipose cells, and PPAR-delta family genes are linked to changes in metabolic response due to environmental change. In this Key Event Relationship, we focus on the effects of decreased expression of PPAR-gamma family genes, with altered lipid metabolism.

Evidence collection:
This KER was identified as part of an Environmental Protection Agency effort to represent putative AOPs from peer-reviewed literature which were heretofore unrepresented in the AOP-Wiki. Support for this KER is referenced in publications cited in the originating work of Jeong and Choi (2020).

Biological plausibility:
The biological plausibility linking decreases in Peroxisome proliferation-activated receptors to lipid metabolism is strong. Disruption of cellular processors via stressors have been shown to decrease PPAR-gamma gene expression, with corresponding decreases in lipid metabolism and/or increases in fat content of organisms.

Empirical evidence:
For review see Berger et al. (2002), Luquet et al. (2005), Den Broder et al. (2015). Experiments cited here have been conducted with lab mammals and with fish.
Species | Duration | Dose | Decreased PPAR? | Alteration lipid metabolism? | Summary | Citation
Human (Homo sapiens) and lab mice (Mus musculus) | 2 hours – 16 weeks | In vitro exposure of 10e-10M to 10e-5M dibutyltin and tributyltin and 500 nm rosiglitazone and diet exposure of 50, 500 nM dibutyltin and 50 nM tributyltin. | Yes | Yes | In human and mouse cells, as well as lab mice, increased activation of PPAR-gamma gene expression was correlated with increases in glucose levels and increased weight gain. | Chamorro-Garcia et al. (2018)
Zebrafish (Danio rerio) | 3 days | Aquatic exposure of 10 μM Rosiglitazone, T0070907, GW6471, GW590735, GSK3787, or GW501516. | Yes | Yes | Embryos exposed to PPAR antagonist compounds had decreased PPAR-gamma gene expression correlated with decreased lipid accumulations, embryos exposed to PPAR agonist compounds had increased PPAR-gamma gene expression correlated with increased lipid accumulations. | Venezia et al. (2021)
Lab mice (Mus musculus) | 5 weeks | Diet exposure of 100, 1000 ug/L of 0.5, 50 um polystyrene microplastics | Yes | Yes | Male mice showed decreased gene expression of Peroxisome proliferation-activated receptor (PPAR-gamma) correlated with decreased glucose levels and fat content. | Lu et al. (2018)

Taxonomic applicability:
Life Stage: The life stage applicable to this key event relationship is all life stages.
Sex: This key event relationship applies to both males and females.
Taxonomic: This key event relationship appears to be present broadly, with representative studies including mammals (humans, lab mice, lab rats) and teleost fish.

References:
Berger, J. and Moller, D. 2002. The mechanisms of action of PPARS. Annual Review of Medicine 53: 409-435.
Chamorro-Garcia, R., Shoucri, B.M., Willner, S., Kach, H., Janesick, A., and Blumberg, B. 2018. Effect of perinatal exposure to dibutyltin chloride on fat and glucose metabolism in mice, and molecular mechanisms, in vitro. Environmental Health Perspectives 126(5): 057006.
Den Broeder, M.J., Kopylova, V.A., Kamminga, L.M. Legler, J. 2015. Zebrafish as a model to study the role of peroxisome proliferating-activated receptors in adipogenesis and obesity. PPAR Research 2015: 358029.
Lu, L., Wan, Z., Luo, T., Fu, Z., and Jin, Y. 2018. Polystyrene microplastics induce microbiota dysbiosis and hepatic lipid metabolism disorder in mice. Science of the Total Environment 631-632: 449-458.
Luquet, S., Gaudel, C., Holst, D., Lopez-Soriano, J., Jehl-Pietri, C., Fredenrich, A., and Grimaldi, P.A. 2005. Roles of PPAR delta in lipid absorption and metabolism: A new target for the treatment of type 2 diabetes. Biochimica and Biophysica Acta 1740: 313-317.
Venezia, O., Islam, S., Cho, C., Timme-Laragy, A.R., and Sant, K.E. 2021. Modulation of PPAR signaling disrupts pancreas development in the zebrafish, Danio rerio. Toxicology and Applied Pharmacology 426: 115653.